Organism: Homo sapiens

Complexes listed under this subunit:
- [this subunit], NCOA4 [PDB, hu.MAP3; PDB:8qu9]
- Ferritin complex: FTL, [this subunit] [CORUM, Compleat; PMID 8695634, 6589621, 19923220]
- [this subunit] x12 [PDB; PDB:6wyh, PDB:8wiq, PDB:3erz, PDB:9jqe, PDB:6j7g, PDB:8pp4, PDB:6m52, PDB:6m54]

Subunit: FTH1